Pathway figure: Comparison of Transcriptomic Profiles of MiaPaCa-2 Pancreatic Cancer Cells Treated with Different Statins
Paper: Comparison of Transcriptomic Profiles of MiaPaCa-2 Pancreatic Cancer Cells Treated with Different Statins. Silvie Rimpelová, et al. Molecules. 2021 Jun;26(12):3528. PMC8226792, F4
Text mining of the figure suggests these Homo sapiens genes: SOS2, MRAS, RRAS, RASSF5, TIAM1, PIK3CA, AFDN, RAF1, BRAP, PLCE1, RIN1, RALBP1, SHOC2, RAC2, RGL1, RGL2, AKT1, RALA, KSR1, EXOC2, PLD2, PAK2, RHOA, CHUK, BAD, FOXO4, TBK1, RELA, BCL2L1, FASLG, CDC42, PLA2G10, ELK1, ETS2, REL
Text mining of the figure suggests these Mus musculus genes: ras, Sos2, Hma, Mras, Rras, fc, Rassf5, Tiam1, Pik3ca, Afdn, Raf1, Brap, Plce1, Rin1, Ralbp1, Shoc2, Rac2, Rgl1, Rgl2, Akt1, Rala, Ksr1, Mapk9, Exoc2, Pld2, Pak2, Rhoa, Chuk, Bad, Foxo4, Mapk3, Tbk1, Rela, Bcl2l1, Cdc42, Pla2g10, Elk1, Ets2, Rel

Caption: RAS signaling pathway and the changes induced by statin treatment in the expression of the genes that code for members of the pathway. The color fill of the nodes indicates the base-2 logarithm of the fold change in gene expression upon treatment by a statin. Different statins are shown in the distinct position of the node as indicated in the key.
